A compound

[Properties]
  Formula: C19H25NO2
  Exact mass: 299.1885
  Mol weight: 299.4073

The compound described above: Ethylketocyclazocine
KEGG compound C11795
Also called: EKC

[Cross-references]
  CAS: 36292-66-7
  PubChem: 13959
  ChEBI: 4901
  NIKKAJI: J247.745I
